translation initiation factor 2 subunit 2
KEGG ortholog K03238
Symbol: EIF2S2

Pathways:
* Integrated stress response (ISR) signaling pathway (map04156)

Functional classification:
* KEGG Orthology (KO) > Brite Hierarchies > Protein families: metabolism > Protein phosphatases and associated proteins
* KEGG Orthology (KO) > Brite Hierarchies > Protein families: genetic information processing > Translation factors
* Protein phosphatases and associated proteins > Protein serine/threonine phosphatases > Phosphoprotein phosphatases (PPPs) > Protein phosphatase-1 > PP1-interacting proteins (PIPs)
* Translation factors > Eukaryotic type > Initiation factors > eIF-2

Genes in model organisms:
* Homo sapiens (human): EIF2S2
* Mus musculus (house mouse): Eif2s2
* Drosophila melanogaster (fruit fly): eIF2beta
* Caenorhabditis elegans (nematode): eif-2beta
* Saccharomyces cerevisiae (budding yeast): SUI3
* Arabidopsis thaliana (thale cress): AT3G07920, AT5G01940, EIF2_BETA
* Rattus norvegicus (rat): Eif2s2
* Danio rerio (zebrafish): eif2s2
* Schizosaccharomyces pombe (fission yeast): tif212
* Oryza sativa japonica (Japanese rice): 4332744, 4344300

Cross-references:
* COG: COG1601
* GO: 0003743

References:
* Rajesh K et al. Intersubunit and interprotein interactions of alpha- and beta-subunits of human eIF2: Effect of phosphorylation. Biochem Biophys Res Commun 374:336-40 (2008) doi:10.1016/j.bbrc.2008.07.022
